MNXR149975: beta-carotene:acceptor oxidoreductase/methyltranferase (phi-ring forming)

Reaction: 4 Reduced acceptor (MNXM1102419) + Isorenieratene (MNXM7453) = all-trans-beta-carotene (MNXM1108250) + 4 Acceptor (MNXM8975)
Not balanced or not checked.
Compounds:
- Reduced acceptor (MNXM1102419; keggC:C00030)
- Isorenieratene (MNXM7453; chebi:80196), C40H48, charge 0, SMILES CC1=CC=C(C)C(/C=C/C(C)=C/C=C/C(C)=C/C=C/C=C(C)/C=C/C=C(C)/C=C/C2=C(C)C(C)=CC=C2C)=C1C
- all-trans-beta-carotene (MNXM1108250; chebi:17579), C40H56, charge 0, SMILES CC1=C(/C=C/C(C)=C/C=C/C(C)=C/C=C/C=C(C)/C=C/C=C(C)/C=C/C2=C(C)CCCC2(C)C)C(C)(C)CCC1
- Acceptor (MNXM8975; keggC:C00028)
EC numbers: 1.3.99.39 (carotenoid phi-ring synthase)

The same reaction in each source database:
- KEGG R07560 (beta-carotene:acceptor oxidoreductase/methyltranferase (phi-ring forming)): beta-Carotene + 4 Acceptor <=> Isorenieratene + 4 Reduced acceptor
